Regulon: rplJ regulon
Species: Bacillus subtilis 168
Database: SubtiWiki
Description: ribosomal protein L10 (uL10)
Regulator gene: ribosomal protein L10 (BL5)
Function: translation
Locus: BSU_01040

Repressed targets (2):
Operon rplJ-rplL
  - rplJ (BSU_01040), ribosomal protein L10 (uL10): termination
  - rplL (BSU_01050), ribosomal protein L12 (bL12): termination
